MNXR96853: Ubiquinone biosynthesis COQ7

Reaction: NADP(+) (MNXM5) + 3-demethylubiquinone-10 (MNXM741775) + H2O (WATER) = O2 (MNXM735438) + NADPH (MNXM738702) + 2-methoxy-5-methyl-6-all-trans-decaprenyl-1,4-benzoquinone (MNXM9803)
Mass and charge balanced.

The same reaction in each source database:
- BiGG COQ7m (Ubiquinone biosynthesis COQ7): H2O H2O + Nicotinamide adenine dinucleotide phosphate + 2-Decaprenyl-3-methyl-5-hydroxy-6-methoxy-1,4-benzoquinone = H+ + Nicotinamide adenine dinucleotide phosphate - reduced + O2 O2 + 2-Decaprenyl-3-methyl-6-methoxy-1,4-benzoquinone
- VMH COQ7m: O2 + h + Nicotinamide adenine dinucleotide phosphate - reduced + 2-decaprenyl-6-methoxy-3-methyl-1,4-benzoquinone => Water + Nicotinamide adenine dinucleotide phosphate + 2-decaprenyl-5-hydroxy-6-methoxy-3-methyl-1,4-benzoquinone
